LRRK1 (leucine rich repeat kinase 1)
Homo sapiens, PhosphoSitePlus regulatory sites

Protein type: EC 2.7.11.1; KINASE; Kinase, protein; Protein kinase, Ser/Thr (non-receptor); Protein kinase, TKL
UniProt: Q38SD2

Modified sites with a known effect (6):
- Y971 phosphorylation: TQQTEEQyFQFLAKF | domain COR | function: intracellular localization; enzymatic activity, inhibited | process: endocytosis, altered | note: regulates endosomal trafficking of EGFR | PMID 22337768; 36744428
- S1064 phosphorylation: NRKVTIYsFTGNQRN | function: phosphorylation; enzymatic activity, induced | note: induces Rab7 phosphorylation | PMID 36040231
- S1074 phosphorylation: GNQRNRCsTFRVKRN | function: phosphorylation; enzymatic activity, induced | note: induces Rab7 phosphorylation | PMID 36040231
- T1075 phosphorylation: NQRNRCStFRVKRNQ | function: phosphorylation; enzymatic activity, induced | note: induces Rab7 phosphorylation | PMID 36040231
- T1427 phosphorylation: GALGVEGtPGYQAPE | domain Pkinase | function: molecular association, regulation; enzymatic activity, induced; phosphorylation | process: cytoskeletal reorganization | protein binding: DYNC2I2 (induced); DYNC2I1 (induced) | PMID 26192437; 36254578
- S1817 phosphorylation: GDSIADVsIMYSEEL | function: molecular association, regulation; enzymatic activity, induced | process: cytoskeletal reorganization | protein binding: DYNC2I2 (induced); DYNC2I1 (induced) | PMID 26192437; 36254578
